Type: protein
Organism: Homo sapiens

Curated causal relations that act on it:
1. SRC (Proto-oncogene tyrosine-protein kinase Src) up-regulates the activity of [this protein] by phosphorylation at Tyr489 (SEPVKDPyVMFPQNA).
  Evidence (PMID 24378532; Homo sapiens, HEK-293 cell; done): Through deletion and base substitution mutagenesis we have identified Tyr489 of [this protein] as the site phosphorylated by cSrc.The interaction between [this protein] and the full-length of PIK3R3, but not ABL1, occurs in a tyrosine-phosphorylation-dependent manner.
2. SRC (Proto-oncogene tyrosine-protein kinase Src) acts, with unknown effect, on [this protein] by phosphorylation at Tyr489 (SEPVKDPyVMFPQNA).
  Evidence (PMID 24378532; Homo sapiens, HEK-293 cell): Through deletion and base substitution mutagenesis we have identified Tyr489 of [this protein] as the site phosphorylated by cSrc.Furthermore, [this protein] is tyrosine phosphorylated at Tyr489 by ephrinB2 receptor signaling via cSrc. Investigation of the physiological function of tyrosine phosphorylation at Tyr489 in [this protein] remains a subject for future studies.

Regulated entity: PLEKHG2
Identifier: Q9H7P9
Protein name: Pleckstrin homology domain-containing family G member 2